Candidate Homo sapiens genes, from OCR of the figure and alias matching: IL1B, IL18RAP, IL1RAP, MYD88, IL33, IL36A, IL36B, STAT3, SIGIRR
Candidate Mus musculus genes, from OCR of the figure and alias matching: Il18rap, Il1rap, Myd88, Il36a, Il36b, Stat3, Sigirr

Caption: The interleukin 1 superfamily: from the cytokines and their receptors to their main signaling pathway. The ligand (interleukin) binds to its main receptor, which induces the recruitment of the co-receptor (IL-1RAP, IL-18RAP, or SIGIRR). The TIR intra-cellular domains of the receptor/co-receptor complex will recruit MyD88, which activates the MAPK signaling pathway. Finally, MAPKs induce NF-κB or AP-1 transcription factors. The IL-37 is the only interleukin known to activate another pathway, independently of MyD88, which induces the STAT3 transcription factor. Abbreviations: AP-1: activator protein 1; IL: interleukin; IL-1R: interleukin 1 receptor; IL-1Ra: interleukin 1 receptor antagonist; IL-1RAP: interleukin 1 receptor accessory protein; MAPK: mitogen-activated protein kinase; MyD88: myeloid differentiation primary response 88; NF-κB: nuclear factor kappa-light-chain-enhancer of activated B cells; SIGIRR: single Ig IL-1-related receptor; STAT3: signal transducer and activator of transcription 3. Created with BioRender.com.
Paper: IL-1RAP, a Key Therapeutic Target in Cancer. Jame Frenay, et al. Int J Mol Sci. 2022 Dec;23(23):14918. PMC9735758, F1
Pathway figure: IL-1RAP, a Key Therapeutic Target in Cancer
